Relations of Homo sapiens ARHGEF17 in PhosphoSitePlus, through Pathway Commons

ARHGEF17 has its phosphorylation controlled by TTK [PMID 26953350].